Compound: Aromatic oxo acid
KEGG compound C00972

Properties
- Formula: C3H3O3R

Reactions
- Aromatic amino acid + 2-Oxoglutarate <=> Aromatic oxo acid + L-Glutamate (R03120, EC 2.6.1.57)
- Aromatic amino acid + Glyoxylate <=> Aromatic oxo acid + Glycine (R03121, EC 2.6.1.60)

Comment
- Generic compound in reaction hierarchy
- R = aromatic group

Cross-references
- PubChem: 4221
